Siderophore biosynthesis in Aspergillus fumigatus (strain ATCC MYA-4609 / CBS 101355 / FGSC A1100 / Af293) (Neosartorya fumigata)

Class: Siderophore biosynthesis

Member: Nonribosomal peptide synthetase sidC, gene NRPS2, UniProt Q4WR82, EC 6.3.2.-
  Function: Nonribosomal peptide synthase; part of the siderophore biosynthetic pathway (PubMed:17845073). Aspergillus fumigatus produces four types of siderophores, low-molecular-mass iron chelators, including excreted fusarinine C (FsC) and triacetylfusarinine C (TAFC) for iron uptake; and intracellular ferricrocin (FC) for hyphal and hydroxyferricrocin (HFC) for conidial iron distribution and storage. TAFC consists of three N(2)-acetyl-N(5)-anhydromevalonyl-N(5)-hydroxyornithine residues cyclically linked by ester bonds; FC is a cyclic hexapeptide with the structure Gly-Ser-Gly-(N(5)-acetyl-N(5)-hydroxyornithine)x3. The biosynthesis of all four siderophores depends on the hydroxylation of ornithine, catalyzed by the monooxygenase sidA (PubMed:15504822, PubMed:16113265). Subsequently, the pathways for biosynthesis of extra- and intracellular siderophores split (PubMed:17845073). For biosynthesis of extracellular siderophores, the transacylase sidF transfers anhydromevalonyl to N(5)-hydroxyornithine (PubMed:17845073). The required anhydromevalonyl-CoA moiety is derived from mevalonate by CoA ligation and dehydration catalyzed by sidI and sidH respectively (PubMed:22106303). The acetylation of N(5)-hydroxyornithine for FC biosynthesis involves the constitutively expressed sidL (PubMed:21622789). FC is hydroxylated to HFC by an as yet uncharacterized enzyme during conidiation (PubMed:17845073). Assembly of fusarinine C (FsC) and FC is catalyzed by two different nonribosomal peptide synthetases (NRPS), sidD and sidC respectively (PubMed:15953695, PubMed:17464044, PubMed:17845073). Subsequently, sidG catalyzes N2-acetylation of FsC for forming TAFC (PubMed:17845073). Both extra- and intracellular siderophores are crucial for growth during iron limitation and virulence (PubMed:16113265).
  Evidence for the pathway: experimental (PMID:17845073)
Member: Nonribosomal peptide synthetase sidD, gene NRPS4, UniProt Q4WF53, EC 6.3.2.-
  Function: Nonribosomal peptide synthetase; part of the siderophore biosynthetic pathway (PubMed:15953695, PubMed:17464044, PubMed:17845073). Aspergillus fumigatus produces four types of siderophores, low-molecular-mass iron chelators, including excreted fusarinine C (FsC) and triacetylfusarinine C (TAFC) for iron uptake; and intracellular ferricrocin (FC) for hyphal and hydroxyferricrocin (HFC) for conidial iron distribution and storage. TAFC consists of three N(2)-acetyl-N(5)-anhydromevalonyl-N(5)-hydroxyornithine residues cyclically linked by ester bonds; FC is a cyclic hexapeptide with the structure Gly-Ser-Gly-(N(5)-acetyl-N(5)-hydroxyornithine)x3. The biosynthesis of all four siderophores depends on the hydroxylation of ornithine, catalyzed by the monooxygenase sidA (PubMed:15504822, PubMed:16113265). Subsequently, the pathways for biosynthesis of extra- and intracellular siderophores split (PubMed:17845073). For biosynthesis of extracellular siderophores, the transacylase sidF transfers anhydromevalonyl to N(5)-hydroxyornithine (PubMed:17845073). The required anhydromevalonyl-CoA moiety is derived from mevalonate by CoA ligation and dehydration catalyzed by sidI and sidH respectively (PubMed:22106303). The acetylation of N(5)-hydroxyornithine for FC biosynthesis involves the constitutively expressed sidL (PubMed:21622789). FC is hydroxylated to HFC by an as yet uncharacterized enzyme during conidiation (PubMed:17845073). Assembly of fusarinine C (FsC) and FC is catalyzed by two different nonribosomal peptide synthetases (NRPS), sidD and sidC respectively (PubMed:15953695, PubMed:17464044, PubMed:17845073). Subsequently, sidG catalyzes N2-acetylation of FsC for forming TAFC (PubMed:17845073). Both extra- and intracellular siderophores are crucial for growth during iron limitation and virulence (PubMed:16113265).
  Evidence for the pathway: experimental (PMID:17845073)
Member: N(5)-hydroxyornithine:cis-anhydromevalonyl coenzyme A-N(5)-transacylase sidF, gene sidF, UniProt Q4WF55, EC 2.3.1.-
  Location: Peroxisome
  Function: Hydroxyornithine transacylase; part of the siderophore biosynthetic pathway (PubMed:17845073, PubMed:23617799). Aspergillus fumigatus produces 4 types of siderophores, low-molecular-mass iron chelators, including excreted fusarinine C (FsC) and triacetylfusarinine C (TAFC) for iron uptake and intracellular ferricrocin (FC) for hyphal and hydroxyferricrocin (HFC) for conidial iron distribution and storage. TAFC consists of 3 N(2)-acetyl-N(5)-anhydromevalonyl-N(5)-hydroxyornithine residues cyclically linked by ester bonds; FC is a cyclic hexapeptide with the structure Gly-Ser-Gly-(N(5)-acetyl-N(5)-hydroxyornithine)x3. The biosynthesis of all four siderophores depends on the hydroxylation of ornithine, catalyzed by the monooxygenase sidA (PubMed:15504822, PubMed:16113265). Subsequently, the pathways for biosynthesis of extra- and intracellular siderophores split (PubMed:17845073). For biosynthesis of extracellular siderophores, the transacylase sidF transfers anhydromevalonyl to N(5)-hydroxyornithine (PubMed:17845073). SidF can also catalyze the acetylation of N(5)-hydroxyornithine for FC biosynthesis, and thus complements sidL function during iron limitation (PubMed:39845173). SidF recognizes the hydroxyl group in the acceptor substrate and has he ability to process hydroxylamine, but with a relatively low activity; but does not utilize lysine, glutamic acid, ornithine, glycine, kanamycin A, ampicillin, chloramphenicol, NAD, urea, guanidine, or GSSH as acceptor (PubMed:39845173). The required anhydromevalonyl-CoA moiety is derived from mevalonate by CoA ligation and dehydration catalyzed by sidI and sidH respectively (PubMed:22106303). The acetylation of N(5)-hydroxyornithine for FC biosynthesis involves the constitutively expressed sidL (PubMed:21622789). FC is hydroxylated to HFC by an as yet uncharacterized enzyme during conidiation (PubMed:17845073). Assembly of fusarinine C (FsC) and FC is catalyzed by two different nonribosomal peptide synthetases (NRPS), sidD and sidC respectively (PubMed:17845073). Subsequently, sidG catalyzes N2-acetylation of FsC for forming TAFC (PubMed:17845073). Both extra- and intracellular siderophores are crucial for growth during iron limitation and virulence (PubMed:16113265).
  Evidence for the pathway: experimental (PMID:17845073)
Member: FsC-acetyl coenzyme A-N(2)-transacetylase, gene sidG, UniProt Q4WF30, EC 2.3.1.-
  Function: FsC-acetyl coenzyme A-N(2)-transacetylase; part of the siderophore biosynthetic pathway (PubMed:21622789). Aspergillus fumigatus produces 4 types of siderophores, low-molecular-mass iron chelators, including excreted fusarinine C (FsC) and triacetylfusarinine C (TAFC) for iron uptake and intracellular ferricrocin (FC) for hyphal and hydroxyferricrocin (HFC) for conidial iron distribution and storage. TAFC consists of 3 N(2)-acetyl-N(5)-anhydromevalonyl-N(5)-hydroxyornithine residues cyclically linked by ester bonds; FC is a cyclic hexapeptide with the structure Gly-Ser-Gly-(N(5)-acetyl-N(5)-hydroxyornithine)x3. The biosynthesis of all four siderophores depends on the hydroxylation of ornithine, catalyzed by the monooxygenase sidA (PubMed:15504822, PubMed:16113265). Subsequently, the pathways for biosynthesis of extra- and intracellular siderophores split (PubMed:17845073). For biosynthesis of extracellular siderophores, the transacylase sidF transfers anhydromevalonyl to N(5)-hydroxyornithine (PubMed:17845073). The required anhydromevalonyl-CoA moiety is derived from mevalonate by CoA ligation and dehydration catalyzed by sidI and sidH respectively (PubMed:22106303). The acetylation of N(5)-hydroxyornithine for FC biosynthesis involves the constitutively expressed sidL (PubMed:21622789). FC is hydroxylated to HFC by an as yet uncharacterized enzyme during conidiation (PubMed:17845073). Assembly of fusarinine C (FsC) and FC is catalyzed by two different nonribosomal peptide synthetases (NRPS), sidD and sidC respectively (PubMed:17845073). Subsequently, sidG catalyzes N2-acetylation of FsC for forming TAFC (PubMed:17845073). Both extra- and intracellular siderophores are crucial for growth during iron limitation and virulence (PubMed:16113265).
  Evidence for the pathway: experimental (PMID:17845073)
Member: Mevalonyl-coenzyme A hydratase sidH, gene sidH, UniProt Q4WF54, EC 4.2.1.-
  Location: Peroxisome
  Function: Mevalonyl-coenzyme A hydratase; part of the siderophore biosynthetic pathway (PubMed:22106303). Aspergillus fumigatus produces 4 types of siderophores, low-molecular-mass iron chelators, including excreted fusarinine C (FsC) and triacetylfusarinine C (TAFC) for iron uptake and intracellular ferricrocin (FC) for hyphal and hydroxyferricrocin (HFC) for conidial iron distribution and storage. TAFC consists of 3 N(2)-acetyl-N(5)-anhydromevalonyl-N(5)-hydroxyornithine residues cyclically linked by ester bonds; FC is a cyclic hexapeptide with the structure Gly-Ser-Gly-(N(5)-acetyl-N(5)-hydroxyornithine)x3. The biosynthesis of all four siderophores depends on the hydroxylation of ornithine, catalyzed by the monooxygenase sidA (PubMed:15504822, PubMed:16113265). Subsequently, the pathways for biosynthesis of extra- and intracellular siderophores split (PubMed:17845073). For biosynthesis of extracellular siderophores, the transacylase sidF transfers anhydromevalonyl to N(5)-hydroxyornithine (PubMed:17845073). The required anhydromevalonyl-CoA moiety is derived from mevalonate by CoA ligation and dehydration catalyzed by sidI and sidH respectively (PubMed:22106303). The acetylation of N(5)-hydroxyornithine for FC biosynthesis involves the constitutively expressed sidL (PubMed:21622789). FC is hydroxylated to HFC by an as yet uncharacterized enzyme during conidiation (PubMed:17845073). Assembly of fusarinine C (FsC) and FC is catalyzed by two different nonribosomal peptide synthetases (NRPS), sidD and sidC respectively (PubMed:17845073). Subsequently, sidG catalyzes N2-acetylation of FsC for forming TAFC (PubMed:17845073). Both extra- and intracellular siderophores are crucial for growth during iron limitation and virulence (PubMed:16113265).
  Evidence for the pathway: experimental (PMID:22106303)
Member: Acyl-CoA ligase sidI, gene sidI, UniProt Q4WR83, EC 6.2.1.-
  Location: Peroxisome
  Function: Acyl-CoA ligase; part of the siderophore biosynthetic pathway (PubMed:22106303). Aspergillus fumigatus produces 4 types of siderophores, low-molecular-mass iron chelators, including excreted fusarinine C (FsC) and triacetylfusarinine C (TAFC) for iron uptake and intracellular ferricrocin (FC) for hyphal and hydroxyferricrocin (HFC) for conidial iron distribution and storage. TAFC consists of 3 N(2)-acetyl-N(5)-anhydromevalonyl-N(5)-hydroxyornithine residues cyclically linked by ester bonds; FC is a cyclic hexapeptide with the structure Gly-Ser-Gly-(N(5)-acetyl-N(5)-hydroxyornithine)x3. The biosynthesis of all four siderophores depends on the hydroxylation of ornithine, catalyzed by the monooxygenase sidA (PubMed:15504822, PubMed:16113265). Subsequently, the pathways for biosynthesis of extra- and intracellular siderophores split (PubMed:17845073). For biosynthesis of extracellular siderophores, the transacylase sidF transfers anhydromevalonyl to N(5)-hydroxyornithine (PubMed:17845073). The required anhydromevalonyl-CoA moiety is derived from mevalonate by CoA ligation and dehydration catalyzed by sidI and sidH respectively (PubMed:22106303). The acetylation of N(5)-hydroxyornithine for FC biosynthesis involves the constitutively expressed sidL (PubMed:21622789). FC is hydroxylated to HFC by an as yet uncharacterized enzyme during conidiation (PubMed:17845073). Assembly of fusarinine C (FsC) and FC is catalyzed by two different nonribosomal peptide synthetases (NRPS), sidD and sidC respectively (PubMed:17845073). Subsequently, sidG catalyzes N2-acetylation of FsC for forming TAFC (PubMed:17845073). Both extra- and intracellular siderophores are crucial for growth during iron limitation and virulence (PubMed:16113265).
  Evidence for the pathway: experimental (PMID:22106303)
Member: Acyltransferase sidL, gene sidL, UniProt Q4WJX7, EC 2.3.1.-
  Location: Cytoplasm, cytosol
  Function: Acyltransferase; part of the siderophore biosynthetic pathway (PubMed:21622789). Aspergillus fumigatus produces 4 types of siderophores, low-molecular-mass iron chelators, including excreted fusarinine C (FsC) and triacetylfusarinine C (TAFC) for iron uptake and intracellular ferricrocin (FC) for hyphal and hydroxyferricrocin (HFC) for conidial iron distribution and storage. TAFC consists of 3 N(2)-acetyl-N(5)-anhydromevalonyl-N(5)-hydroxyornithine residues cyclically linked by ester bonds; FC is a cyclic hexapeptide with the structure Gly-Ser-Gly-(N(5)-acetyl-N(5)-hydroxyornithine)x3. The biosynthesis of all four siderophores depends on the hydroxylation of ornithine, catalyzed by the monooxygenase sidA (PubMed:15504822, PubMed:16113265). Subsequently, the pathways for biosynthesis of extra- and intracellular siderophores split (PubMed:17845073). For biosynthesis of extracellular siderophores, the transacylase sidF transfers anhydromevalonyl to N(5)-hydroxyornithine (PubMed:17845073). The required anhydromevalonyl-CoA moiety is derived from mevalonate by CoA ligation and dehydration catalyzed by sidI and sidH respectively (PubMed:22106303). The acetylation of N(5)-hydroxyornithine for FC biosynthesis involves the constitutively expressed sidL (PubMed:21622789). FC is hydroxylated to HFC by an as yet uncharacterized enzyme during conidiation (PubMed:17845073). Assembly of fusarinine C (FsC) and FC is catalyzed by two different nonribosomal peptide synthetases (NRPS), sidD and sidC respectively (PubMed:17845073). Subsequently, sidG catalyzes N2-acetylation of FsC for forming TAFC (PubMed:17845073). Both extra- and intracellular siderophores are crucial for growth during iron limitation and virulence (PubMed:16113265).
  Evidence for the pathway: experimental (PMID:21622789)
